Activation, Mineralocorticoid Receptor
Key event 2331, AOP-Wiki

Level of organisation: Molecular
Downstream events: Accumulation, Triglyceride; Increase, SREBF1

Part of:
- Mineralocorticoid Receptor Activation Leading to Increased Body Mass Index (AOP 580, as molecular initiating event)